Pathway: Amino-acid degradation
Organism: Xenopus laevis (African clawed frog)

Class: Amino-acid degradation

Member: 2-oxoadipate dehydrogenase complex component E1, gene dhtkd1, UniProt Q6P286, EC 1.2.4.-
  N(6)-[(R)-lipoyl]-L-lysyl-[protein] + 2-oxoadipate + H(+) => N(6)-[(R)-S(8)-glutaryldihydrolipoyl]-L-lysyl-[protein] + CO2 [RHEA:69576]
  Cofactors: thiamine diphosphate
  Location: Mitochondrion
  Evidence for the pathway: by similarity
